Organism: Homo sapiens
Assembly: Heterodimer

Components:
- RAMP3 processed chain (Receptor activity-modifying protein 3, UniProt O60896-PRO_0000030176), 1 copy
- CALCRL (Calcitonin gene-related peptide type 1 receptor, UniProt Q16602), 1 copy

Ligands: Adrenomedullin (AM, ADM) (P35318, PRO_0000000963)
Reactome: R-HSA-420109
Evidence: biological system reconstruction evidence based on paralogy evidence used in manual assertion (ECO:0005546)
References: PMID 10347248, PMID 18687416, PMID 21649645, PMID 24115156

Complex: Adrenomedullin receptor AM2 complex
Complex Portal accession: CPX-3148
Also called: AMD2 receptor; AM2 complex; CALRL-RAMP3 complex; Adrenomedullin receptor AM2; CALCRL/RAMP3

A transmembrane, G-protein-coupled signalling receptor complex that serves as the adrenomedullin (AM) receptor to control neovascularization and the stabilization of vascular integrity. AM, a polypeptide, belongs to the calcitonin family of peptides. It is produced by vascular smooth muscle cells and endothelial cells and has strong hypotensive and vasodilation activity. RAMP3 is responsible for transporting CALCRL to the plasma membrane.

Properties: Consisting of the calcitonin receptor-like receptor (CALCRL), a class B G-protein-coupled receptor, and RAMP3, a receptor activity-modifying protein. The ligand binding site resides in the dimerization-interface of the extracellular domains. Complex may also exist with CALCRL as dimer.

Gene Ontology: adrenomedullin binding (GO:1990409); adrenomedullin receptor activity (GO:0001605); adrenomedullin receptor complex (GO:1903143); adenylate cyclase-activating G-protein coupled receptor signaling pathway (GO:0007189); G-protein coupled peptide receptor activity (GO:0008528); adrenomedullin receptor signaling pathway (GO:1990410)